Persistent Organic Pollutants
Homo sapiens, Comparative Toxicogenomics Database, MeSH D000083462

Interactions in context:
- [Persistent Organic Pollutants results in increased abundance of Pesticides] which results in increased expression of CHRM1 mRNA (PMID 38615785)
- [Persistent Organic Pollutants results in increased abundance of Pesticides] which results in increased expression of CHRM1 protein (PMID 38615785)
- [Persistent Organic Pollutants results in increased abundance of Pesticides] which results in increased expression of CHRNA1 mRNA (PMID 38615785)
- [Persistent Organic Pollutants results in increased abundance of Pesticides] which results in increased expression of CHRNA2 mRNA (PMID 38615785)
- [Persistent Organic Pollutants results in increased abundance of Pesticides] which results in increased expression of CHRNG mRNA (PMID 38615785)

Effects on cell and tissue processes:
- Persistent Organic Pollutants affects bile acid metabolic process, in Plasma (PMID 32846648)
- Persistent Organic Pollutants affects lipid metabolic process, in Plasma (PMID 32846648)
- [Persistent Organic Pollutants results in increased abundance of 2,2',4,4',5-pentachlorobiphenyl] which results in increased negative regulation of ovarian follicle development, in Ovarian Follicle (PMID 33945905)
- [Persistent Organic Pollutants results in increased abundance of 2,4,4',5-tetrachlorobiphenyl] which results in increased negative regulation of ovarian follicle development, in Ovarian Follicle (PMID 33945905)
- [[Persistent Organic Pollutants results in increased abundance of Pesticides] which results in increased abundance of Hexachlorobenzene] which results in increased negative regulation of ovarian follicle development, in Ovarian Follicle (PMID 33945905)
- [[Persistent Organic Pollutants results in increased abundance of Pesticides] which results in increased abundance of nonachlor] which results in increased negative regulation of ovarian follicle development, in Ovarian Follicle (PMID 33945905)
